CTP biosynthesis via de novo pathway in Treponema pallidum (strain DSM 117211 / Nichols)

Class: Pyrimidine metabolism

Sub-pathway: CTP from UDP
Step 2 of 2: CTP synthase, gene pyrG (TP_0305), UniProt O83327, EC 6.3.4.2
  UTP + L-glutamine + ATP + H2O = CTP + L-glutamate + ADP + phosphate + 2 H(+) [RHEA:26426]
  L-glutamine + H2O = L-glutamate + NH4(+) [RHEA:15889]
  UTP + NH4(+) + ATP = CTP + ADP + phosphate + 2 H(+) [RHEA:16597]
  Regulation: Allosterically activated by GTP, when glutamine is the substrate; GTP has no effect on the reaction when ammonia is the substrate. The allosteric effector GTP functions by stabilizing the protein conformation that binds the tetrahedral intermediate(s) formed during glutamine hydrolysis. Inhibited by the product CTP, via allosteric rather than competitive inhibition.
  Function: Catalyzes the ATP-dependent amination of UTP to CTP with either L-glutamine or ammonia as the source of nitrogen. Regulates intracellular CTP levels through interactions with the four ribonucleotide triphosphates.
  Evidence for the pathway: by sequence model
